MNXR108027: N,6-O-disulfo-D-glucosamine 6-sulfohydrolase

Reaction: N,6-O-Disulfo-D-glucosamine + H2O = 3 H(+) + sulfate + N-sulfo-D-glucosamine
Mass and charge balanced.
EC numbers: 3.1.6.11 (disulfoglucosamine-6-sulfatase)

The same reaction in each source database:
- KEGG R03216 (N,6-O-disulfo-D-glucosamine 6-sulfohydrolase): N,6-O-Disulfo-D-glucosamine + H2O <=> N-Sulfo-D-glucosamine + Sulfate
- MetaCyc DISULFOGLUCOSAMINE-6-SULFATASE-RXN: N,6-O-disulfo-D-glucosamine + H2O => N-sulfo-D-glucosamine + H+ + sulfate
- ModelSEED rxn02301 (N,6-O-Disulfo-D-glucosamine 6-sulfohydrolase; R03216): H2O + N2,6-Disulfo-D-glucosamine = Sulfate + H+ + N-Sulfo-D-glucosamine
- ModelSEED rxn19571 (disulfoglucosamine-6-sulfatase; 2-N,6-O-disulfo-D-glucosamine 6-sulfohydrolase; 6,N-disulfoglucosamine 6-O-sulfohydrolase; DISULFOGLUCOSAMINE-6-SULFATASE-RXN.c; N,6-O-disulfo-D-glucosamine 6-sulfohydrolase; N-sulfoglucosamine-6-sulfatase): H2O + N6-O-disulfo-D-glucosamine = Sulfate + H+ + N-sulfo-D-glucosamine
